MNXR204634: reaction in the MetaNetX namespace

Reaction: D-glucuronate + Donepezil Metabolite M9 = Donepezil Metabolite M14 + H2O
Mass and charge balanced.
Compounds:
- D-glucuronate (MNXM1105765; chebi:58720), C6H9O7, charge -1, SMILES O=C([O-])[C@H]1OC(O)[C@H](O)[C@@H](O)[C@@H]1O
- Donepezil Metabolite M9 (MNXM1560601; vmhM:dnpz_m9), C22H26NO3, charge 1, SMILES O=C1C2=CC(O)=C(O)C=C2CC1CC1CC[NH+](CC2=CC=CC=C2)CC1
- Donepezil Metabolite M14 (MNXM1560600; vmhM:dnpz_m14), C28H33NO9, charge 0, SMILES O=C1C2=CC(O)=C(O[C@@H]3O[C@H](C(=O)O)[C@@H](O)[C@H](O)[C@H]3O)C=C2CC1CC1CCN(CC2=CC=CC=C2)CC1
- H2O (WATER; mnx:WATER), H2O, charge 0, SMILES [H]O[H]

The same reaction in each source database:
- VMH DNPZ_M14_GLCAASE: Water + Donepezil Metabolite M14 => D-glucuronate + Donepezil Metabolite M9
- VMH DNPZ_M14_GLCAASEe: Water + Donepezil Metabolite M14 => D-glucuronate + Donepezil Metabolite M9
- VMH DNPZ_M14_GLCAASEepp: Water + Donepezil Metabolite M14 => D-glucuronate + Donepezil Metabolite M9
